Organism: Magnetococcus marinus (strain ATCC BAA-1437 / JCM 17883 / MC-1)

Sub-pathway: L-glutamate 5-semialdehyde from L-glutamate
Step 2 of 2: Gamma-glutamyl phosphate reductase, gene proA (Mmc1_3348), UniProt A0LCZ1, EC 1.2.1.41
  L-glutamate 5-semialdehyde + phosphate + NADP(+) = L-glutamyl 5-phosphate + NADPH + H(+) [RHEA:19541]
  Location: Cytoplasm
  Evidence for the pathway: by sequence model

Pathway: L-proline biosynthesis (amino-acid biosynthesis) in Magnetococcus marinus (strain ATCC BAA-1437 / JCM 17883 / MC-1).
